Pathway figure: Working model for SPRR1A activation in the myocardium
Paper: Small proline-rich protein 1A is a gp130 pathway- and stress-inducible cardioprotective protein. Sylvain Pradervand, et al. EMBO J. 2004 Nov 10;23(22):4517-4525. PMC526469, F6
Text mining of the figure suggests these Homo sapiens genes: LIF, LIFR, STAT3, IL6, SPRR1A

Caption: Working model for SPRR1A activation in the myocardium. In response to myocardial injuries, IL-6 cytokines are released and act on the surrounding cells (left panel). The binding of IL-6 cytokines (CT-1, LIF) to gp130/LIFR receptor complex activates STAT3, PI-3K, and MAPK signaling pathways (right panel). A MAPK signaling pathway activates the transcription factors C/EBPβ and AP-1. In turn, they bind to SPRR1A promoter and induce SPRR1A gene transcription. SPRR1A confers a protective effect to the cardiomyocytes, possibly by stabilizing the actin cytoskeleton.
